One subsystem of Cardiac mitochondrion model, a genome-scale metabolic model of Homo sapiens: 1 reaction.
The model file names no subsystems; reactions are grouped by the subsystem or pathway that their identifiers have in BiGG, VMH, KEGG or MetaCyc, so a group may be only a fragment of its pathway.

1. Glycerol 3 phosphate dehydrogenase  FAD   mitochondrial, EC 1.1.5.3, 1.1.99.5
   Flavin adenine dinucleotide oxidized + Glycerol 3-phosphate -> Dihydroxyacetone phosphate + Flavin adenine dinucleotide reduced  (mitochondrion)

Subsystem: Glycerolipid metabolism